Organism: Escherichia coli K-12
EC: 2.1.1.107; 1.3.1.76; 4.99.1.4

Function:
Involved in methyltransferase activity. Multifunctional enzyme that catalyzes the SAM-dependent methylation of uroporphyrinogen III at position C-2 and C-7 to form precorrin-2 and then position C-12 or C-18 to form trimethylpyrrocorphin 2. It also catalyzes the conversion of precorrin-2 into siroheme. This reaction consists of the NAD- dependent oxidation of precorrin-2 into sirohydrochlorin and its subsequent ferrochelation into siroheme.

Reactions catalysed:
Uroporphyrinogen III + S-Adenosylmethionine => Hydrogen Ion + S-Adenosylhomocysteine + Precorrin-1
Precorrin-1 + S-Adenosylmethionine => Precorrin-2 + S-Adenosylhomocysteine
Precorrin-2 + NAD => NADH + Hydrogen Ion + Sirohydrochlorin
Sirohydrochlorin + Fe2+ => 2 Hydrogen Ion + Siroheme
Precorrin 2 + NAD <=> Sirohydrochlorin + NADH + 2 Hydrogen Ion

Enzyme or complex:  uroporphyrin III C-methyltransferase [multifunctional] (Siroheme synthase, cysG, UniProt P0AEA8)